# competence protein ComEC
KEGG ortholog K02238
Symbol: comEC

## Functional classification
  KEGG Orthology (KO) > Brite Hierarchies > Protein families: signaling and cellular processes > Secretion system
  Secretion system > Type II secretion system > Competence-related DNA transformation transporter (DNA-T) core components

## Genes in model organisms
  Escherichia coli K-12 MG1655: ycaI
  Bacillus subtilis subsp. subtilis 168: comEC
  Mycobacterium tuberculosis H37Rv: Rv2414c
  Pseudomonas aeruginosa PAO1: PA2984
  Synechocystis sp. PCC 6803: comEc

## Cross-references
  COG: COG0658 COG2333
  TC: 3.A.11.1 3.A.11.2

## References
  Hahn J et al. Characterization of comE, a late competence operon of Bacillus subtilis required for the binding and uptake of transforming DNA. Mol Microbiol 10:99-111 (1993) PMID:7968523
